ENAM: pathway-derived functional interactions
Reactome functional interaction network. Organism: Homo sapiens.

ENAM acts on and is acted on by [activation, catalysis, same complex, shared input] FAM20C.
ENAM is acted on by [activation] FAM20A.